MNXR159827: mannosyltransferase II LPS O6 antigen biosynthesis

Reaction: Mannosyl N acetylglucosamyl undecaprenyl diphosphate + GDP-alpha-D-mannose = Mannosyl mannosyl N acetylglucosamyl undecaprenyl diphosphate + GDP
Not balanced or not checked.
Compounds:
- Mannosyl N acetylglucosamyl undecaprenyl diphosphate (MNXM1093339; biggM:magund)
- GDP-alpha-D-mannose (MNXM1104188; chebi:57527), C16H23N5O16P2, charge -2, SMILES NC1=NC2=C(N=CN2[C@@H]2O[C@H](COP(=O)([O-])OP(=O)([O-])O[C@H]3O[C@H](CO)[C@@H](O)[C@H](O)[C@@H]3O)[C@@H](O)[C@H]2O)C(=O)N1
- Mannosyl mannosyl N acetylglucosamyl undecaprenyl diphosphate (MNXM1093387; biggM:mmagund)
- GDP (MNXM1103285; chebi:58189), C10H12N5O11P2, charge -3, SMILES NC1=NC2=C(N=CN2[C@@H]2O[C@H](COP(=O)([O-])OP(=O)([O-])[O-])[C@@H](O)[C@H]2O)C(=O)N1

The same reaction in each source database:
- BiGG O6MANT2 (mannosyltransferase II LPS O6 antigen biosynthesis): GDP C10H12N5O11P2 + Mannosyl mannosyl N acetylglucosamyl undecaprenyl diphosphate C75H125NO22P2 = GDP-D-mannose + Mannosyl N acetylglucosamyl undecaprenyl diphosphate C69H114NO17P2
